Pathway: N(7)-methylguanine-tRNA biosynthesis
Organism: Idiomarina loihiensis (strain ATCC BAA-735 / DSM 15497 / L2-TR)

Class: tRNA modification

Member: tRNA (guanine-N(7)-)-methyltransferase, gene trmB (IL1981), UniProt Q5QY61, EC 2.1.1.33
  guanosine(46) in tRNA + S-adenosyl-L-methionine = N(7)-methylguanosine(46) in tRNA + S-adenosyl-L-homocysteine [RHEA:42708]
  Function: Catalyzes the formation of N(7)-methylguanine at position 46 (m7G46) in tRNA.
  Evidence for the pathway: by sequence model
